Organism: Homo sapiens

Complexes listed under this subunit:
- [this subunit], BCAP31 [KEGG-MEDICUS]

Subunit: HLA-C